Type: protein
Organism: Homo sapiens

Targets:
1. [this protein] up-regulates the quantity of arachidonoyl-CoA (small molecule) by chemical modification. PMID 15189125
2. [this protein] down-regulates the quantity of long-chain fatty acyl-CoA(4-) (small molecule) by chemical modification. PMID 15189125

Regulator: FADS3
Identifier: Q9Y5Q0
Protein name: Fatty acid desaturase 3